OptFlux repository model iTO977: Other Amino Acid Metabolism
Organism: Saccharomyces cerevisiae S288C
1 reaction and 1 gene.

reaction | equation | compartment | EC | gene rule | PMID
glutathione peridoxase | hydrogen peroxide_H2O2 + 2 Reduced glutathione_C10H17N3O6S -> oxidized glutathione_C20H32N6O12S2 | cytoplasm | - | GRX2 | -